MNXR206956: reaction in the MetaNetX namespace

Reaction: octadecanoyl-CoA + hexadecanoyl-CoA + 2 (9Z)-octadecenoyl-CoA + 2 linoleoyl-CoA + 2 sn-glycerol 3-phosphate + 2 H2O = 2 triglyceride + 6 CoA + 2 phosphate
Not balanced or not checked.
Compounds:
- octadecanoyl-CoA (MNXM1104352; chebi:57394), C39H66N7O17P3S, charge -4, SMILES CCCCCCCCCCCCCCCCCC(=O)SCCNC(=O)CCNC(=O)[C@H](O)C(C)(C)COP(=O)([O-])OP(=O)([O-])OC[C@H]1O[C@@H](N2C=NC3=C2N=CN=C3N)[C@H](O)[C@@H]1OP(=O)([O-])[O-]
- hexadecanoyl-CoA (MNXM1106160; chebi:57379), C37H62N7O17P3S, charge -4, SMILES CCCCCCCCCCCCCCCC(=O)SCCNC(=O)CCNC(=O)[C@H](O)C(C)(C)COP(=O)([O-])OP(=O)([O-])OC[C@H]1O[C@@H](N2C=NC3=C2N=CN=C3N)[C@H](O)[C@@H]1OP(=O)([O-])[O-]
- (9Z)-octadecenoyl-CoA (MNXM1364155; chebi:57387), C39H64N7O17P3S, charge -4, SMILES CCCCCCCC/C=C\CCCCCCCC(=O)SCCNC(=O)CCNC(=O)[C@H](O)C(C)(C)COP(=O)([O-])OP(=O)([O-])OC[C@H]1O[C@@H](N2C=NC3=C2N=CN=C3N)[C@H](O)[C@@H]1OP(=O)([O-])[O-]
- linoleoyl-CoA (named as in the source reaction)
- sn-glycerol 3-phosphate (MNXM66; chebi:57597), C3H7O6P, charge -2, SMILES O=P([O-])([O-])OC[C@H](O)CO
- H2O (WATER; mnx:WATER), H2O, charge 0, SMILES [H]O[H]
- triglyceride (MNXM1564104; vmhM:tag_hs), C6H5O6*3, charge 0, SMILES [*]C(=O)OCC(COC([*])=O)OC([*])=O
- CoA (MNXM727276; chebi:57287), C21H32N7O16P3S, charge -4, SMILES CC(C)(COP(=O)([O-])OP(=O)([O-])OC[C@H]1O[C@@H](N2C=NC3=C2N=CN=C3N)[C@H](O)[C@@H]1OP(=O)([O-])[O-])[C@@H](O)C(=O)NCCC(=O)NCCS
- phosphate (MNXM9; chebi:43474), HO4P, charge -2, SMILES [H]OP(=O)([O-])[O-]

The same reaction in each source database:
- VMH TAG_HSad: 2 Water + Palmitoyl-CoA (n-C16:0CoA) + 2 linoleic coenzyme A + Stearoyl-CoA (n-C18:0CoA) + 2 Octadecenoyl-CoA (n-C18:1CoA) + 2 Glycerol 3-phosphate => 2 hydrogenphosphate + 6 Coenzyme A + 2 triglyceride
